Abcc8 (MGI:MGI:1352629)
Organism: Mus musculus
Type: Gene Ontology causal activity model

Other statements:
- Abcc8 (located in plasma membrane) [direct assay: PMID 16085792]